PPP2R2D: innate immunity interactions
Curated in InnateDB. Organism: Homo sapiens.

ZNF645 interacts with PPP2R2D (physical association). anti tag coimmunoprecipitation, epithelial cell, embryonic kidney cell line, PMID 26186194